Organism: Homo sapiens
Source: CORUM
Cell line: HEK293T cells
Purification: pull down; affinity technology
Reference: PMID 23924735

Subunits (6):
- MVB12B (multivesicular body subunit 12B): Multivesicular body subunit 12B
- PDCD6 (programmed cell death 6): Programmed cell death protein 6
- PDCD6IP (programmed cell death 6 interacting protein): Programmed cell death 6-interacting protein
- TSG101 (tumor susceptibility 101): Tumor susceptibility gene 101 protein
- VPS28 (VPS28 subunit of ESCRT-I): Vacuolar protein sorting-associated protein 28 homolog
- VPS37D (VPS37D subunit of ESCRT-I): Vacuolar protein sorting-associated protein 37D

Complex: MVB12B-PDCD6-PDCD6IP-TSG101-VPS28-VPS37D complex
Synonyms: ALIX-ALG-2-ESCRT-I(VPS37D) complex
Functions: protein transport
